A KEGG ortholog group

Functional classification
  KEGG Orthology (KO) > Brite Hierarchies > Protein families: genetic information processing > Messenger RNA biogenesis
  Messenger RNA biogenesis > Eukaryotic type > mRNA surveillance and transport factors > Factors involved in mRNA localization > Other mRNA localization factors

This ortholog is protein cup.
KEGG ortholog K18746
Symbol: CUP

Genes in model organisms
  Drosophila melanogaster (fruit fly): cup

Cross-references
  GO: 0045182

References
  Wilhelm JE et al. Cup is an eIF4E binding protein required for both the translational repression of oskar and the recruitment of Barentsz. J Cell Biol 163:1197-204 (2003) doi:10.1083/jcb.200309088
